Organism: Leptospira biflexa serovar Patoc (strain Patoc 1 / Ames)

Sub-pathway: CMP-3-deoxy-D-manno-octulosonate from 3-deoxy-D-manno-octulosonate and CTP
Step 1 of 1: 3-deoxy-manno-octulosonate cytidylyltransferase, gene kdsB (LBF_0194), UniProt B0SA58, EC 2.7.7.38
  3-deoxy-alpha-D-manno-oct-2-ulosonate + CTP = CMP-3-deoxy-beta-D-manno-octulosonate + diphosphate [RHEA:23448]
  Location: Cytoplasm
  Evidence for the pathway: by sequence model

Pathway: CMP-3-deoxy-D-manno-octulosonate biosynthesis (nucleotide-sugar biosynthesis) in Leptospira biflexa serovar Patoc (strain Patoc 1 / Ames).
